Organism: Homo sapiens
Source: TCDB, family

Members (9):
SLC24A1, SLC24A2, SLC24A3, SLC24A4, SLC24A5, SLC8A1, SLC8A2, SLC8A3, SLC8B1

Category: Ca2+:Cation Antiporter (CaCA)